# CASP8
Organism: Homo sapiens
Identifier: Q14790
Protein name: Caspase-8

Regulation collected from pathway and interaction resources:
- FADD (FAS-associated death domain protein) activates CASP8 [ACSN, BioGRID, CA1, CancerCellMap, Cui2007, HINT, HPRD, InnateDB, IntAct, KEGG, KEGG-MEDICUS, Lit-BM-17, NetPath, SIGNOR, SPIKE, Wang; PMID 10521396, 11788820, 19935698, 20125124, 14612908, 21525013, 8681376, 8681377, 12887920, 11717445, 12107169, 12220669, 15782135, 16410793, 17047155, 17159907, 18485876, 19060883, 19524512, 20103630, 20829884, 21458669, 21785459, 22173242, 22274400, 23955153, 25043603, 25911380, 30561431, 33961781, 34591612, 38710704, 9228018, 9343261, 9774341, 17290218, 22421964, 21988832, 12702723, 12911633, 15280356, 15659383, 19176810, 20448643, 21620750, 21737329, 21737330, 22179575, 22864571, 23142077, 23972990, 24098568, 25939870, 26437781, 26972597, 27321185, 27552911, 27560715, 20203691, 21741934, 17145710]
- RIPK1 (Receptor-interacting serine/threonine-protein kinase 1) activates CASP8 [ACSN, BioGRID, CancerCellMap, HINT, HPRD, InnateDB, IntAct, NetPath, PhosphoPoint, SIGNOR, SPIKE, Wang; PMID 10521396, 11788820, 19935698, 20125124, 24147007, 34389694, 11002422, 12887920, 11002417, 12884866, 17047155, 18485876, 18570872, 19060883, 19524512, 19524513, 21419663, 21458669, 21525013, 21737329, 22173242, 22274400, 22421964, 23955153, 25911380, 32707033, 12215447, 20203691, 21741934, 17145710]
- CFLAR (CASP8 and FADD-like apoptosis regulator) inhibits CASP8 [BioGRID, CA1, Cui2007, DIP, HINT, HPRD, InnateDB, IntAct, KEGG, KEGG-MEDICUS, Lit-BM-17, NetPath, SIGNOR, SPIKE, Wang; PMID 12215447, 19710364, 9217161, 19416807, 12097160, 12887920, 15024054, 17047155, 17159907, 19343040, 24438025, 33961781, 38710704, 9228018, 9289491, 9326610, 9380701, 9208847, 22421964, 11741985, 15280356, 21737329, 21737330, 22864571, 26186194, 14585074, 9794838, 9880531, 17145710]
- FAS (Tumor necrosis factor receptor superfamily member 6) acts on CASP8 [BioGRID, HINT, HPRD, InnateDB, IntAct, MPPI, SPIKE, Sparser, Wang; PMID 11978827, 10196099, 11717445, 12721308, 12887920, 17047155, 17159907, 17898872, 18328427, 20956295, 21625644, 21713032, 21803845, 26942442, 33961781, 9208847, 11101867, 15993755, 22421964, 16498403, 32456226, 17145710]
- TRADD (Tumor necrosis factor receptor type 1-associated DEATH domain protein) activates CASP8 [ACSN, CancerCellMap, HINT, InnateDB, NetPath, SIGNOR, SPIKE, Wang; PMID 10521396, 11788820, 19935698, 20125124, 12887920, 15173123, 17047155, 19524513, 30561431, 22421964, 20203691, 21741934, 14585074, 17145710]
- TNFSF10 (Tumor necrosis factor ligand superfamily member 10) activates CASP8 [HINT, InnateDB, IntAct, REACH, SPIKE, Wang; PMID 10894160, 10894161, 12198154, 16801533, 19427028, 20097879, 21459798, 21525171, 21822306, 22266862, 23678861, 27821809, 17145710]
- SRC (Proto-oncogene tyrosine-protein kinase Src) inhibits CASP8 [PhosphoSite, REACH, RLIMS-P, SIGNOR, Sparser, iPTMnet; PMID 16619028, 19383910, 19470771, 24100030, 27109099, 27195913, 27432652, 29393970, 30501030, 31286874, 34367939]
- CASP3 (Caspase-3) activates CASP8 [Cui2007, DIP, HINT, HPRD, InnateDB, SPIKE, Wang; PMID 18669646, 11832478, 15014070, 15254227, 17179148, 18458084, 8962078, 11437602, 9208847, 9922454]
- TNFRSF10A (Tumor necrosis factor receptor superfamily member 10A) activates CASP8 [Cui2007, HINT, HPRD, InnateDB, IntAct, SPIKE, Wang; PMID 10894161, 17047155, 17898872, 19343040, 19427028, 20103630, 21785459, 33961781, 12218097, 22421964]
- TRAF2 (TNF receptor-associated factor 2) activates CASP8 [BioGRID, CancerCellMap, HINT, HPRD, InnateDB, NetPath, SPIKE, Wang; PMID 30054040, 12887920, 17047155, 11340079, 16227629, 22421964, 20203691, 21741934, 17145710]
- LYN (Tyrosine-protein kinase Lyn) inhibits CASP8 [PhosphoSite, REACH, SIGNOR, iPTMnet; PMID 16619028, 18086677, 18089778, 18216014, 18974049, 19851329, 27109099, 27432652]
- TNFRSF10B (Tumor necrosis factor receptor superfamily member 10B) activates CASP8 [Cui2007, HINT, HPRD, InnateDB, Wang; PMID 17047155, 19343040, 20103630, 25043603, 33961781, 12218097, 12721308, 22421964]
- BID (BH3-interacting domain death agonist) acts on CASP8 [HINT, HPRD, InnateDB, Macrophage; PMID 11832478, 18458084, 11085743, 12097160, 12196516, 9727491, 9727492]
- MAPK3 (Mitogen-activated protein kinase 3) inhibits CASP8 [DOMINO, HPRD, PhosphoSite, SIGNOR, SPIKE, Wang, iPTMnet; PMID 17290218, 20937773, 24342355, 24484936, 26036637, 29233910]
- BCAP31 (B-cell receptor-associated protein 31) inhibits CASP8 [CA1, Cui2007, HINT, HPRD, SPIKE, Wang; PMID 9334338, 15254227, 21183955, 12668660, 17145710]
- CASP6 (Caspase-6) activates CASP8 [ACSN, HINT, HPRD, SIGNOR; PMID 11788820, 11832478, 12232792, 8962078, 11455969]
- TNFRSF1A (Tumor necrosis factor receptor superfamily member 1A) activates CASP8 [InnateDB, Macrophage, NetPath, Wang; PMID 15357952, 12887920, 15725726, 8875942, 21741934]
- CASP2 (Caspase-2) activates CASP8 [HINT, SPIKE; PMID 11832478, 8962078, 15262979, 16193064]
- PLK3 (Serine/threonine-protein kinase PLK3) activates CASP8 [PhosphoSite, REACH, RLIMS-P, SIGNOR, Sparser; PMID 27325299, 27462786, 28405521, 31475104]
- BIRC2 (Baculoviral IAP repeat-containing protein 2) inhibits CASP8 [HINT, NetPath, SPIKE, Wang; PMID 12887920, 22274400, 17145710]
- CASP8AP2 (CASP8-associated protein 2) activates CASP8 [Cui2007, HINT, HPRD, IntAct, Lit-BM-17, SPIKE, Wang; PMID 10235259, 17245429, 11340079]
- E2F1 (Transcription factor E2F1) activates CASP8 [ACSN, SPIKE; PMID 12389032, 15240700, 18319725]
- GZMB (Granzyme B) activates CASP8 [HINT, InnateDB, KEGG; PMID 15569669, 17283187, 19103589]
- MAP3K14 (Mitogen-activated protein kinase kinase kinase 14) acts on CASP8 [CancerCellMap, HINT, HPRD, InnateDB, PhosphoPoint; PMID 10753878, 11002417, 12884866]
- BCL2 (Apoptosis regulator Bcl-2) inhibits CASP8 [BioGRID, HPRD, Lit-BM-17, Wang; PMID 11406564, 16183855]
- BFAR (Bifunctional apoptosis regulator) inhibits CASP8 [Cui2007, HPRD, SIGNOR, Wang; PMID 10716992, 11733517]
- IRF1 (Interferon regulatory factor 1) activates CASP8 [SPIKE; PMID 14993214, 19129219]
- MAPK1 (Mitogen-activated protein kinase 1) inhibits CASP8 [Adhesome, DOMINO, HPRD, PhosphoSite, SIGNOR, SPIKE, Wang, iPTMnet; PMID 17290218, 24342355]
- MAVS (Mitochondrial antiviral-signaling protein) activates CASP8 [InnateDB, SIGNOR; PMID 21419663, 16406812]
- RPS6KA3 (Ribosomal protein S6 kinase alpha-3) inhibits CASP8 [PhosphoSite, REACH, RLIMS-P, SIGNOR, Sparser, iPTMnet; PMID 21183680, 23936765]
- ATM (Serine-protein kinase ATM) acts on CASP8 [SPIKE; PMID 17525332]
- BIRC3 (Baculoviral IAP repeat-containing protein 3) inhibits CASP8 [Cui2007, InnateDB, Wang; PMID 22421964]
- CASP6 complex activates CASP8 [SIGNOR; PMID 11455969]
- CCNB1+CDK1 complex inhibits CASP8 [SIGNOR; PMID 20937773]
- CDK1 (Cyclin-dependent kinase 1) inhibits CASP8 [ELM, PhosphoSite, SIGNOR, dbPTM, iPTMnet; PMID 20937773]
- CDK11B (Cyclin-dependent kinase 11B) acts on CASP8 [HPRD, PhosphoPoint; PMID 9632733]
- CHUK (Inhibitor of nuclear factor kappa-B kinase subunit alpha) acts on CASP8 [HPRD, InnateDB, PhosphoPoint; PMID 11002417]
- CRADD (Death domain-containing protein CRADD) activates CASP8 [HPRD, Wang; PMID 11002417]
- EIF2AK2 (Interferon-induced, double-stranded RNA-activated protein kinase) acts on CASP8 [HPRD, PhosphoPoint; PMID 11555640]
- FYN (Tyrosine-protein kinase Fyn) acts on CASP8 [Adhesome, HPRD, PhosphoPoint; PMID 10435619]
- HDAC7 (Histone deacetylase 7) activates CASP8 [InnateDB, Wang; PMID 18458084]
- HECTD3 (E3 ubiquitin-protein ligase HECTD3) inhibits CASP8 [SIGNOR; PMID 24287696]
- HIP1 (Huntingtin-interacting protein 1) activates CASP8 [ACSN, HPRD, SPIKE; PMID 11788820]
- IKBKB (Inhibitor of nuclear factor kappa-B kinase subunit beta) acts on CASP8 [HPRD, InnateDB, PhosphoPoint, Wang; PMID 11002417]
- MAP4K4 (Mitogen-activated protein kinase kinase kinase kinase 4) acts on CASP8 [HPRD, PhosphoPoint; PMID 11002417]
- MAPK14 (Mitogen-activated protein kinase 14) inhibits CASP8 [InnateDB, PhosphoSite, SIGNOR, iPTMnet, phosphoELM; PMID 14970175]
- PLK1 (Serine/threonine-protein kinase PLK1) inhibits CASP8 [PhosphoSite, SIGNOR; PMID 24484936]
- PRKCZ (Protein kinase C zeta type) acts on CASP8 [HPRD, PhosphoPoint; PMID 11016947]
- PTPN6 (Tyrosine-protein phosphatase non-receptor type 6) activates (majority of sources) or inhibits CASP8 [Adhesome, DEPOD, SIGNOR, Wang; PMID 18086677]
- RIPK2 (Receptor-interacting serine/threonine-protein kinase 2) acts on CASP8 [HPRD, PhosphoPoint; PMID 9575181]
- STK24 (Serine/threonine-protein kinase 24) acts on CASP8 [HPRD, PhosphoPoint; PMID 12107159]
- Signalling regulators without a cited paper, each activates CASP8: COL1A1, DAP3, EDN1, FASN, IFNG, MADD, MAP3K5, TNF, TP53 [Wang]; HIP1+IFT57 [KEGG-MEDICUS]; TNFRSF25 [Cui2007, Wang]
- Signalling regulators without a cited paper, each inhibits CASP8: FAP [Cui2007, Wang]; FCMR, MUC1, NFKB1, RELA, S100B [Wang]
- Signalling regulators without a cited paper, each activates (majority of sources) or inhibits CASP8: PTPN13 [Cui2007, Wang]
- TP53 (Cellular tumor antigen p53) induces transcription of CASP8 [ExTRI, GEREDB, NTNU.Curated, RegNetwork, TRED, DoRothEA confidence D; PMID 11526513, 12748179, 17290218, 17637740, 20393600, 22153863]
- FOXO1 (Forkhead box protein O1) induces transcription of CASP8 [GEREDB, TFactS; PMID 15565601, 15632117, 19050291, 20200974]
- IRF1 (Interferon regulatory factor 1) induces transcription of CASP8 [ExTRI, HTRI, HTRIdb, JASPAR, NTNU.Curated, DoRothEA confidence C; PMID 14993214, 17036321, 22427665, 23255602]
- JUN (Transcription factor Jun) induces transcription of CASP8 [ExTRI, NTNU.Curated; PMID 17922191, 18196534]
- MYC (Myc proto-oncogene protein) represses transcription of CASP8 [DoRothEA-A, GEREDB, HTRI, HTRIdb, RegNetwork, TRED, DoRothEA confidence A; PMID 12695333, 15367674]
- CEBPD (CCAAT/enhancer-binding protein delta) induces transcription of CASP8 [TRRUST, DoRothEA confidence D; PMID 24810056]
- CREB1 (Cyclic AMP-responsive element-binding protein 1) induces transcription of CASP8 [TRRUST, DoRothEA confidence D; PMID 18342014]
- DNMT1 (DNA (cytosine-5)-methyltransferase 1) represses transcription of CASP8 [TRRUST, DoRothEA confidence D; PMID 20398055]
- E2F1 (Transcription factor E2F1) induces transcription of CASP8 [Pavlidis2021; PMID 15240700]
- FOSB+JUN complex induces transcription of CASP8 [ExTRI, NTNU.Curated; PMID 17922191]
- FOSB+JUNB complex induces transcription of CASP8 [ExTRI, NTNU.Curated; PMID 17922191]
- FOSB+JUND complex induces transcription of CASP8 [ExTRI, NTNU.Curated; PMID 17922191]
- FOSL1+JUN complex induces transcription of CASP8 [ExTRI, NTNU.Curated; PMID 17922191]
- FOSL1+JUNB complex induces transcription of CASP8 [ExTRI, NTNU.Curated; PMID 17922191]
- FOSL1+JUND complex induces transcription of CASP8 [ExTRI, NTNU.Curated; PMID 17922191]
- FOSL2+JUN complex induces transcription of CASP8 [ExTRI, NTNU.Curated; PMID 17922191]
- FOSL2+JUNB complex induces transcription of CASP8 [ExTRI, NTNU.Curated; PMID 17922191]
- FOSL2+JUND complex induces transcription of CASP8 [ExTRI, NTNU.Curated; PMID 17922191]
- FOS+JUN complex induces transcription of CASP8 [ExTRI, NTNU.Curated; PMID 17922191]
- FOS+JUNB complex induces transcription of CASP8 [ExTRI, NTNU.Curated; PMID 17922191]
- FOS+JUND complex induces transcription of CASP8 [ExTRI, NTNU.Curated; PMID 17922191]
- FOXP3 (Forkhead box protein P3) regulates transcription of CASP8 [HTRIdb; PMID 20554955]
- IRF2 (Interferon regulatory factor 2) induces transcription of CASP8 [ExTRI, HTRI, HTRIdb, ReMap, DoRothEA confidence B; PMID 17036321]
- JUN complex induces transcription of CASP8 [ExTRI, NTNU.Curated; PMID 17922191]
- JUNB complex induces transcription of CASP8 [ExTRI, NTNU.Curated; PMID 17922191]
- JUNB+JUND complex induces transcription of CASP8 [ExTRI, NTNU.Curated; PMID 17922191]
- JUND complex induces transcription of CASP8 [ExTRI, NTNU.Curated; PMID 17922191]
- JUN+JUNB complex induces transcription of CASP8 [ExTRI, NTNU.Curated; PMID 17922191]
- JUN+JUND complex induces transcription of CASP8 [ExTRI, NTNU.Curated; PMID 17922191]
- MEN1 (Menin) induces transcription of CASP8 [TRRUST; PMID 17766243]
- RUNX3 (Runt-related transcription factor 3) induces transcription of CASP8 [ARACNe-GTEx, JASPAR, TRRUST, DoRothEA confidence A; PMID 15930301]
- SMAD7 (SMAD family member 7) induces transcription of CASP8 [ExTRI, NTNU.Curated; PMID 23255602]
- STAT1 (Signal transducer and activator of transcription 1-alpha/beta) induces transcription of CASP8 [ExTRI, NTNU.Curated, PAZAR, ReMap, DoRothEA confidence B; PMID 17565448]
- Transcription factors without a cited paper, each induces transcription of CASP8: ETS1 [PAZAR, RegNetwork, TFactS, TRED, TRRD, DoRothEA confidence A]
- hsa-miR-106a targets the mRNA of CASP8 [ncRDeathDB; PMID 24166509]
- hsa-miR-106b targets the mRNA of CASP8 [miRTarBase; PMID 24166509]
- hsa-miR-133a-3p targets the mRNA of CASP8 [ncRDeathDB; PMID 25421410]
- hsa-miR-133a-5p targets the mRNA of CASP8 [ncRDeathDB; PMID 25421410]
- hsa-miR-139 targets the mRNA of CASP8 [ncRDeathDB; PMID 24885920]
- hsa-miR-16 targets the mRNA of CASP8 [ncRDeathDB; PMID 23408429]
- hsa-miR-16-1* targets the mRNA of CASP8 [ncRDeathDB; PMID 23408429]
- hsa-miR-16-2-3p targets the mRNA of CASP8 [ncRDeathDB; PMID 23408429]
- hsa-miR-181c targets the mRNA of CASP8 [miRTarBase; PMID 36676955]
- hsa-miR-376a-3p targets the mRNA of CASP8 [miRTarBase; PMID 27979415]
- hsa-miR-874-3p targets the mRNA of CASP8 [ncRDeathDB; PMID 23828572]
- hsa-miR-874-5p targets the mRNA of CASP8 [ncRDeathDB; PMID 23828572]
- HIF1A-AS1 acts on CASP8 [ncRDeathDB; PMID 25550800]
- MALAT1 acts on CASP8 [ncRDeathDB; PMID 20937273]
- Polyubiquitination at Lys231 by HECTD3 [SIGNOR; PMID 24287696]
- Phosphorylation at Thr263 by RPS6KA3 [PhosphoSite, REACH, RLIMS-P, SIGNOR, Sparser; PMID 21183680, 23936765]
- Phosphorylation at Thr273 by PLK3 [PhosphoSite, REACH, RLIMS-P, SIGNOR, Sparser; PMID 27325299, 27462786]
- Phosphorylation at Ser305 by PLK1 [PhosphoSite, SIGNOR; PMID 24484936]
- Phosphorylation at Ser347 by MAPK14 [KEA, PhosphoSite, SIGNOR, phosphoELM; PMID 14970175]
- Dephosphorylation at Tyr380 by PTPN6 [SIGNOR; PMID 18086677]
- Phosphorylation at Tyr380 by SRC [PhosphoSite, REACH, RLIMS-P, SIGNOR, Sparser; PMID 16619028, 19383910, 19470771, 24100030, 27109099, 27195913, 27432652, 29393970, 30501030, 31286874, 34367939]; LYN [PhosphoSite, REACH, SIGNOR; PMID 18086677, 27432652]; PTPN6 [SIGNOR; PMID 18086677]
- Phosphorylation at Ser387 by CDK1 [PhosphoSite, SIGNOR, dbPTM; PMID 20937773]; MAPK3 [PhosphoSite, SIGNOR; PMID 24342355]; MAPK1 [PhosphoSite, SIGNOR; PMID 24342355]; CCNB1 [RLIMS-P, SIGNOR; PMID 20937773]
- Dephosphorylation at Tyr397 by PTPN6 [DEPOD; PMID 18086677]
- Phosphorylation at Tyr397 by SRC [PhosphoSite]
- Phosphorylation at Ser406 by MAPK14 [PhosphoSite, phosphoELM]
- Phosphorylation at Tyr439 by LYN [PhosphoSite]; SRC [PhosphoSite]
- Phosphorylation at Ser446 by CDK1 [PhosphoSite]; MAPK3 [PhosphoSite]; MAPK1 [PhosphoSite]
- Dephosphorylation at Tyr448 by PTPN6 [SIGNOR; PMID 18086677]
- Phosphorylation at Tyr448 by LYN [PhosphoSite, REACH, SIGNOR; PMID 18086677]; PTPN6 [SIGNOR; PMID 18086677]
- Dephosphorylation at Tyr465 by PTPN6 [DEPOD; PMID 18086677]
- Phosphorylation at Tyr507 by LYN [PhosphoSite]
- Binding partners, no direction known: ARC [KEGG]; CASP8 [BioGRID, HINT, HPRD, InnateDB, IntAct, Lit-BM-17, NetPath; PMID 10964557, 10508784, 10508785, 11717445, 11832478, 16970398, 17170703, 17290218, 20580860, 25079698, 26003730, 27746017, 31927936, 38710704, 8681376, 8962078, 9774341, 16169070, 12887920, 19524512, 20448643, 21741934]; CHD3 [HPRD, SPIKE; PMID 16169070]; DEDD2 [HINT, HPRD, InnateDB; PMID 11965497, 12527898]; EDA2R [HPRD, SPIKE; PMID 15280356, 17145710]; FAF1 [HPRD, Wang; PMID 12702723]; FASLG [HINT, IntAct, SPIKE, Wang; PMID 12198154, 12887920, 16498403, 24025841, 17145710]; ILK [Adhesome, HPRD, InnateDB; PMID 16936772]; NCL [DOMINO, SPIKE; PMID 17290218]; NOL3 [BioGRID, HPRD; PMID 25457551, 9560245]; NOL3 [KEGG]; PYCARD [InnateDB, KEGG; PMID 24803432]; TFCP2 [HPRD, SPIKE; PMID 16169070, 16713569]; TNFAIP3 [HINT, NetPath; PMID 19060883, 28574503, 20448643]; TOPORS [HPRD, SPIKE; PMID 17290218]; TRAF6 [BioGRID, HINT, InnateDB, Lit-BM-17, SPIKE, Wang; PMID 35615533, 16436380, 16920630, 30979779, 27810922]

Intercellular roles and location: adhesion, cell adhesion, intracellular, plasma membrane, receptor
SIGNOR pathways: Alzheimer; COVID-19 Causal Network; Death Receptor Signaling; Mitochondrial Control of Apoptosis; SARS-COV APOPTOSIS; TNF-alpha Signaling
NetPath pathways: Advanced glycation end-products (AGE/RAGE); Androgen receptor (AR); Prolactin; TNF-related weak inducer of apoptosis (TWEAK); Tumor necrosis factor (TNF) alpha